Relations of Homo sapiens CYBRD1 in Recon X, through Pathway Commons
These relations were computed from reaction records, so a cited paper may support only one of the underlying steps.

CYBRD1 catalyses a step that follows the step catalysed by CP [PMID 2154449, 9162052, 9722559, 11230685, 12755454, 16405854]; FTH1 [PMID 2154449, 9162052, 9722559, 11230685, 12755454, 16405854]; FTMT [PMID 2154449, 9162052, 9722559, 11230685, 12755454, 16405854]; HPS3 [PMID 2154449, 9162052, 9722559, 11230685, 12755454, 16405854]; SLC23A1 [PMID 10471399, 10556483, 10556521, 10631088, 11230685, 12755454 and 1 more]; SLC40A1 [PMID 11230685, 12755454].
CYBRD1 catalyses a step that precedes the step catalysed by CP [PMID 2154449, 7708681, 7820540, 8641692, 8789443, 9162052 and 7 more]; FTH1 [PMID 2154449, 9162052, 9722559, 11230685, 12755454, 16405854]; FTMT [PMID 2154449, 9162052, 9722559, 11230685, 12755454, 16405854]; HPS3 [PMID 2154449, 9162052, 9722559, 11230685, 12755454, 16405854]; SLC11A2 [PMID 10625641, 11230685, 12755454, 15459009, 16160008, 16439678 and 2 more]; SLC2A1 [PMID 2656669, 3170580, 8504756, 9230074, 10421229, 11230685 and 3 more]; SLC2A3 [PMID 2656669, 3170580, 8504756, 9230074, 10421229, 11230685 and 3 more]; SLC2A4 [PMID 2656669, 3170580, 8504756, 9230074, 10421229, 11230685 and 3 more].
CYBRD1 controls consumption of L-ascorbate [PMID 11230685, 12755454]; iron(3+) [PMID 11230685, 12755454, 16510471, 18194661].
CYBRD1 controls production of dehydroascorbide(1-) [PMID 11230685, 12755454]; iron(2+) [PMID 11230685, 12755454, 16510471, 18194661].